Kinetic measurements of one enzymatic reaction
Bacillus subtilis: N-acetylglucosaminyldiphosphoundecaprenol N-acetyl-beta-D-mannosaminyltransferase (EC 2.4.1.187), tagA (P27620). Source: Acceptor substrate selectivity and kinetic mechanism of Bacillus subtilis TagA (PMID 16953575).
  - forward direction; rate law Michaelis-Menten; recombinant; pH 7.8, 22 °C; Km(N-Acetyl-D-glucosaminyldiphospho-(6Z,10Z,14Z)-2,6,10,14-tetramethyl-2,6,10,14-heptadecatetraene) 3.45e-05 ± 3.6e-06 M, concentration(UDP-N-acetyl-D-mannosamine) 0.0006 M, kcat 8.617 s^-1, Vmax 2.24e-07 ± 6.333e-09 M s^-1, concentration(unknown compound) 2.6e-08 M, concentration(N-Acetyl-D-glucosaminyldiphospho-(6Z,10Z,14Z)-2,6,10,14-tetramethyl-2,6,10,14-heptadecatetraene) 0 to 0.0006 M, kcat/Km(N-Acetyl-D-glucosaminyldiphospho-(6Z,10Z,14Z)-2,6,10,14-tetramethyl-2,6,10,14-heptadecatetraene) 2.462e+05 M^-1 s^-1

Reaction: UDP-N-acetyl-D-mannosamine + N-Acetyl-D-glucosaminyldiphospho-(6Z,10Z,14Z)-2,6,10,14-tetramethyl-2,6,10,14-heptadecatetraene <-> UDP + N-Acetyl-beta-D-mannosaminyl-1,4-N-acetyl-D-glucosaminyldiphospho-(6Z,10Z,14Z)-2,6,10,14-tetramethyl-2,6,10,14-heptadecatetraene (SABIO-RK)